Organism: Homo sapiens

Regulation collected from pathway and interaction resources:
- AR (Androgen receptor) regulates transcription of [this gene product] [HTRIdb; PMID 20610535]
- Binding partners, no direction known: KRTAP10-8 [HuRI, IntAct; PMID 25416956, 32296183]; MDFI [HuRI, IntAct; PMID 25416956, 32296183]

Intercellular roles and location: ecm, ecm regulator, extracellular, intracellular, secreted, secreted enzyme, secreted peptidase

Target: ADAMTSL3
Identifier: P82987
Protein name: ADAMTS-like protein 3